vtg1 (ZFIN:ZDB-GENE-001201-1)
GO-CAM causal activity model. Organism: Danio rerio.

Annotated activities:
- vtg1 has antioxidant activity [direct assay: PMID 25851517]
- vtg1 acts causally upstream of or within response to estradiol [direct assay: PMID 18020687]
- vtg1 acts causally upstream of or within response to xenobiotic stimulus [direct assay: PMID 19095286]
- vtg1 acts causally upstream of or within cellular response to estrogen stimulus [direct assay: PMID 18618001]